Reaction: L-alanine [side 1] + Na(+) [side 2] + L-cysteine [side 2] = L-alanine [side 2] + Na(+) [side 1] + L-cysteine [side 1]
Mass and charge balanced. Transport between compartments.
Compounds:
- L-alanine (MNXM1105732; chebi:57972), C3H7NO2, charge 0, SMILES C[C@H]([NH3+])C(=O)[O-]
- Na(+) (MNXM27; chebi:29101), Na, charge 1, SMILES [Na+]
- L-cysteine (MNXM738068; chebi:35235), C3H7NO2S, charge 0, SMILES [NH3+][C@@H](CS)C(=O)[O-]

The same reaction in each source database:
- BiGG: L-Cysteine [cytosol] + Sodium [cytosol] + L-Alanine [extracellular] = L-Alanine [cytosol] + L-Cysteine [extracellular] + Sodium [extracellular]
- VMH: Sodium [extracellular] + L-alanine [cytosol] + L-cysteine [extracellular] => Sodium [cytosol] + L-alanine [extracellular] + L-cysteine [cytosol]

Names: L-alanine/L-cysteine Na-dependent exchange (Cys-L in)

Source identifiers: BiGG CYSALANaEx, VMH CYSALANaEx
MetaNetX MNXR96987
